MNXR154176: reaction in the MetaNetX namespace

Reaction: L-3-aminobutyryl-CoA = Crotonyl-CoA + NH4(+)
Not balanced or not checked.

The same reaction in each source database:
- BiGG AB3CL: Ammonium + Crotonyl-CoA = H+ + L-3-aminobutyryl-CoA
